Proposed spatial compartmentalization of MK-9 biosynthetic pathway
Demethylmenaquinone Methyl Transferase Is a Membrane Domain-Associated Protein Essential for Menaquinone Homeostasis in Mycobacterium smegmatis. Julia Puffal, et al. Front Microbiol. 2018;9:3145. PMC6305584, F4

Proposed spatial compartmentalization of MK-9 biosynthetic pathway. DMK-9 is formed in the PM-CW by the prenyltransferase MenA. DMK-9 traffics to the IMD and modified by MenG and MenJ, forming MK-9 and MK-9 (II-H2), respectively. The mature molecule can then be transferred to the PM-CW to serve as an electron carrier. The red line in the polyprenol moiety of MK-9 (II-H2) indicates the saturation of the second isoprene unit mediated by MenJ. SAM, S-adenosylmethionine.
